EC 6.3.1.17: beta-citrylglutamate synthase (BRENDA)
Reaction: ATP + citrate + L-glutamate = ADP + phosphate + beta-Citryl-L-glutamate
Class: Ligases > Forming carbon-nitrogen bonds > Acid—ammonia (or amine) ligases (amide synthases)
Synonyms: GCP3, NAAG synthetase I, NAAGS-I, RIMKLB

Collard, F.; Stroobant, V.; Lamosa, P.; Kapanda, C.N.; Lambert, D.M.; Muccioli, G.G.; Poupaert, J.H.; Opperdoes, F.; van Schaftingen, E. Molecular identification of N-acetylaspartylglutamate synthase and beta-citrylglutamate synthase (2010), J. Biol. Chem., 285, 29826-29833.
Organisms: Mus musculus
Protein: Rimklb (Q80WS1)
Natural substrates and products: ATP + citrate + L-glutamate -> ADP + phosphate + beta-citryl-L-glutamate
Substrates and products: ATP + citrate + L-glutamate -> ADP + phosphate + beta-citryl-L-glutamate (the enzyme also has the activity of EC 6.3.2.41, N-acetylaspartylglutamate synthase. It catalyses the synthesis of beta-citryl-L-glutamate and N-acetyl-L-aspartyl-L-glutamate at nearly equal rates)
Activators (+): dithiothreitol (stimulates)
KM: 0.0096 mM for ATP (pH 8.0, 30°C); 0.73 mM for L-glutamate (pH 8.0, 30°C); 1.24 mM for citrate (pH 8.0, 30°C)
kcat: 1.5 s-1 for L-glutamate (pH 8.0, 30°C)
Specific activity: 0.7 µmol/min/mg (pH 8.0, 30°C, formation of beta-citryl-L-glutamate)
Source tissue: central nervous system; placenta; testis
Subunits: x * 42000, SDS-PAGE
Molecular weight: 42000 Da (x * 42000, SDS-PAGE)
pH optimum: 8 (assay at)
Temperature optimum: 30 °C (assay at)
Cloning: expressed in bacteria or HEK293T cells
Names used: NAAG synthetase I; NAAGS-I; RIMKLB (gene name, ambiguous)

Collard, F.; Vertommen, D.; Constantinescu, S.; Buts, L.; Van Schaftingen, E. Molecular identification of beta-citrylglutamate hydrolase as glutamate carboxypeptidase 3 (2011), J. Biol. Chem., 286, 38220-38230.
Organisms: Mus musculus
Protein: Rimklb (Q80WS1)
Natural substrates and products: ADP + phosphate + beta-citryl-L-glutamate -> ATP + citrate + L-glutamate (isoform GCP3 acts preferentially on beta-citryl-L-glutamate in the presence of Ca2+. Its activity on this substrate is lower in the presence of Mn2+ and completely cancelled in the presence of Zn2+); ADP + phosphate + N-acetyl-aspartylglutamate -> ? (in the presence of Ca2+, the purified enzyme specifically hydrolyzes beta-citrylglutamate and does not act on N-acetyl-aspartylglutamate. However, both compounds were hydrolyzed in the presence of Mn2+)
Metals and ions: Ca2+ (beta-citryl-L-glutamate is the preferred substrate in the presence of Ca2+); Mg2+ (Mg2+ stimulates very poorly the activity of the enzyme); Mn2+ (The N-acetyl-aspartylglutamate hydrolase activity of the enzyme is stimulated by Mn2+, but not by Ca2+)
KM: 0.0035 mM for beta-Citryl-L-glutamate (in 25 mM HEPES, pH 7.1, at 30°C); 0.0076 mM for N-acetyl-aspartylglutamate (in 25 mM HEPES, pH 7.1, at 30°C)
Source tissue: bladder; kidney; lung; testis (highest expression and activity); uterus
Purification: Q-Sepharose column chromatography, ConA-Sepharose column chromatography, and Superdex S-200 gel filtration
Names used: GCP3; RIMKLB